acetohydroxamic acid
Oryctolagus cuniculus, Comparative Toxicogenomics Database, MeSH C006358

Acetohydroxamic acid binds to protein:
- ACE (PMID 2831219)
